Lactoferrin (UniProt Q19KS1, BMDBP01935, locus 22q24)

Organism: Bos taurus
Type: enzyme
General function: Involved in ferric iron binding

Associated metabolites:
Iron